# Sulfur dioxide (NF)
KEGG drug D05961

Properties:
* Formula: SO2
* Exact mass: 63.9619
* Mol weight: 64.07

Efficacy:
* Pharmaceutic aid (antioxidant)

Comment:
* Same as: C09306

Cross-references:
* CAS: 7446-09-5
* PubChem: 47207619
* PDB-CCD: SO2[PDBj]
* LigandBox: D05961
* NIKKAJI: J3.737K
